Candidate Homo sapiens genes, from OCR of the figure and alias matching: ATG101, ATG13, UVRAG, ATG7, ATG3, ATG12, ATG10, ATG5, MFN1, MFN2, VDAC1, PINK1

Caption: The molecular mechanisms of autophagy in PO-HCM. Autophagy can be divided into three stages: the induction stage, the formation stage of autophagosomes, and the formation of autophagic lysosomes and the degradation of their contents. Abbreviations: AMPK, 5’-AMP-activated protein kinase; Atgs, autophagy-related proteins; Bcl-2, B-cell lymphoma 2; ERK, extracellular signal-regulated kinase; FIP200, focal adhesion kinase family interacting protein of 200 kDa; G6P, Glucose-6-Phosphate; LC3, microtubule-associated protein light chain 3; Mfn1/2, Mitofusin 1/2; MiRNA, MicroRNA; mTORC1, Mechanistic Target of Rapamycin Complex 1; NO, nitric oxide; PINK1, PTEN-induced kinase 1; PI3K/AKT, phosphatidylinositol 3-kinase/Akt signaling pathway; ULK1, Unc-51-like autophagy-activating kinase 1; UVRAG, UV radiation resistance associated; VDAC1, Voltage-Dependent Anion Channel 1; Vps15, vacuolar protein sorting 15; ΔΨm, mitochondrial membrane potential
Paper: Research progress on programmed cell death of cardiomyocytes in pressure-overload hypertrophic cardiomyopathy. Fei Xiao, et al. Apoptosis. 2025 Aug 14;30(9-10). PMC12474613, F3
Pathway figure: Molecular mechanisms of autophagy in PO-HCM
